Thiamine metabolism in Homo sapiens
Subsystem of Recon3D, a genome-scale metabolic model of Homo sapiens, version 3.01. It holds 7 reactions and 5 genes.

1. Thiamin Pyrophosphatase, Mitochondrial, EC 3.6.1.15
   H2O + Thiamine Diphosphate -> H+ + Orthophosphate + Thiamin Monophosphate  (mitochondrion)
   Evidence: PMID 9755848

2. Thiamin Pyrophosphatase, EC 3.6.1.15
   H2O + Thiamine Diphosphate -> H+ + Orthophosphate + Thiamin Monophosphate  (cytosol)
   Evidence: PMID 2171493, 8522961
   Note: _01-25-05 IT AMF

3. Thiamin Phosphatase, EC 3.1.3.2
   H2O + Thiamin Monophosphate -> Orthophosphate + Thiamin  (cytosol)
   Evidence: PMID 11997266, 8522961
   Note: EC 3.1.3.- NCD

4. Thiamin Pyrophosphokinase (Ec 2.7.6.2)
   ATP + Thiamin -> H+ + AMP + Thiamine Diphosphate  (cytosol)
   Genes: TPK1

5. Thiamine-Diphosphate Kinase, EC 2.7.6.2
   ATP + Thiamine Diphosphate -> ADP + Thiamine-Triphosphate  (cytosol)
   Evidence: PMID 8522961
   Note: also EC 2.7.6.2 - NCD

6. Thiamine-Triphosphatase, EC 3.6.1.28
   H2O + Thiamine-Triphosphate -> H+ + Orthophosphate + Thiamine Diphosphate  (cytosol)
   Genes: THTPA
   Evidence: PMID 15109578, 8522961

7. Pyruvate:Thiamin Diphosphate Acetaldehydetransferase (Decarboxylating), EC 1.2.4.1
   H+ + Pyruvate + Thiamine Diphosphate -> CO2 + 2-(Alpha-Hydroxyethyl)Thiamine-Diphosphate  (cytosol)
   Genes: PDHA1 or PDHA2 or PDHB

Genes: THTPA, TPK1, PDHA1, PDHA2, PDHB